Automatic matches of the figure's words to Homo sapiens gene names (unchecked): MTOR, RPTOR, BMI1

Caption: Association between rapid weight gain in infancy and allergy and obesity development. The underlying mechanistic pathway that may link these phenomena is exaggerated mTORC1 signalling.
Paper: The potential mechanistic link between allergy and obesity development and infant formula feeding. Bodo C Melnik. Allergy Asthma Clin Immunol. 2014;10(1):37-37. PMC4112849, Figure 1
Pathway figure: Association between rapid weight gain in infancy and allergy and obesity development
